Relations of Homo sapiens HIF1A-AS3 in Comparative Toxicogenomics Database, through Pathway Commons

HIF1A-AS3 is affected by 3,3',5,5'-tetrabromobisphenol A [PMID 36126549]; bisphenol A [PMID 36126549]; sodium arsenite [PMID 34032870].